Reaction class: C1a-C1a:C1z+*-*+C2c:*-*; C1c-C2c:*-*:C1a+C1b+C1z-C1a+C1b+C2b; C1y-C2b:C1z-*:C1x+C1z-C1b+C2c; C1z-C1z:C1y+*-*+O2x:C1a+C1a+C1y-C1a+C1a+C1y; C1z-C2b:C1a+C2y-*+*:C1c+C1x-C2c+C1b; C1z-C2c:C2y-*:C1a+C1x+C1y-C1a+C1b+C2b; C2y-C2b:C1z-*:C1x+C2y-C1b+C2c; C2y-C2c:C1z+*-*+C1a:C1x+C2y-C1b+C2b; O1a-O2x:*-C1z:C1y-C1y
KEGG reaction class RC02618 (atom-type changes at the reaction centre, the different atoms and the matched atoms)

Substrate-product pairs:
- (S)-2,3-Epoxysqualene / Thalianol

Reactions:
- (S)-2,3-Epoxysqualene <=> Thalianol (R09709)

Pathways:
- Sesquiterpenoid and triterpenoid biosynthesis (rn00909)
- Biosynthesis of secondary metabolites (rn01110)

Orthologs:
- thalianol synthase [EC:5.4.99.31] (K15821)
